Digital Gene Expression Tag Profiling Analysis of the Gene Expression Patterns Regulating the Early Stage of Mouse Spermatogenesis
Digital Gene Expression Tag Profiling Analysis of the Gene Expression Patterns Regulating the Early Stage of Mouse Spermatogenesis. Xiujun Zhang, et al. PLoS One. 2013;8(3):e58680. PMC3598852, F5

Genes up-regulated and down-regulated during the development process from GC-1spg to GC-2spd (ts) are marked in red and green, respectively.

Automatic matches of the figure's words to Homo sapiens gene names (unchecked): NFIB, BDNF, MPI, GRB2, SRF, RAF1, FLNA, TNF, GCK, FAS, DAXX, MAX, CD14, TAB2, ECSIT, NLK, EGF
Automatic matches of the figure's words to Mus musculus gene names (unchecked): Nfib, Bdnf, Mpi, pl, Grb2, Srf, ras, Raf1, Flna, tp, nd, Ad, Tnf, Gck, Fasl, Fas, Daxx, Max, Cd14, Tab2, Ecsit, Nlk, Egf
